MNXR202411: reaction in the MetaNetX namespace

Reaction: prostaglandin E2 (MNXM661) [side 1] + a dicarboxylate (MNXM735802) [side 2] = prostaglandin E2 (MNXM661) [side 2] + a dicarboxylate (MNXM735802) [side 1]
Mass and charge balanced. Transport between compartments.
Compounds:
- prostaglandin E2 (MNXM661; chebi:606564), C20H31O5, charge -1, SMILES CCCCC[C@H](O)/C=C/[C@H]1[C@H](O)CC(=O)[C@@H]1C/C=C\CCCC(=O)[O-]
- a dicarboxylate (MNXM735802; chebi:28965), C2O4*, charge -2, SMILES O=C([O-])[*]C(=O)[O-]

The same reaction in each source database:
- Rhea 76123: prostaglandin E2(out) + a dicarboxylate(in) = prostaglandin E2(in) + a dicarboxylate(out)
